Olfr1095 (MGI:MGI:3030929)
GO-CAM causal activity model. Organism: Mus musculus.

Annotated activities:
- Or5t15 acts causally upstream of or within G protein-coupled receptor signaling pathway [PMID 14611657]
- Or5t15 acts causally upstream of or within sensory perception of smell [PMID 14611657]
- Or5t15 has olfactory receptor activity [PMID 14611657]
Other statements:
- Or5t15 (located in membrane) [PMID 14611657]